A KEGG ortholog group

Pathways:
* NOD-like receptor signaling pathway (map04621)
* Epithelial cell signaling in Helicobacter pylori infection (map05120)
* Shigellosis (map05131)
* Salmonella infection (map05132)
* Pertussis (map05133)

Functional classification:
* KEGG Orthology (KO) > Brite Hierarchies > Protein families: signaling and cellular processes > Pattern recognition receptors
* Pattern recognition receptors > Cytoplasmic pattern recognition receptors > NOD-like receptors

The ortholog described above: nucleotide-binding oligomerization domain-containing protein 1
KEGG ortholog K08727
Symbol: NOD1, CARD4

Genes in model organisms:
* Homo sapiens (human): NOD1
* Mus musculus (house mouse): Nod1
* Rattus norvegicus (rat): Nod1
* Danio rerio (zebrafish): nod1

References:
* Inohara N et al. Human Nod1 confers responsiveness to bacterial lipopolysaccharides. J Biol Chem 276:2551-4 (2001) doi:10.1074/jbc.M009728200
* Inohara N et al. Nod1, an Apaf-1-like activator of caspase-9 and nuclear factor-kappaB. J Biol Chem 274:14560-7 (1999) doi:10.1074/jbc.274.21.14560
